Organism: Homo sapiens

Steps in order:

Step 1. Transference
Equation: D-Glucose + UDP-D-galactose => UDP + Lactose
Location: cell
Enzyme or catalyst: B4GALT2 | B4GALT1
Regulated by: LALBA
Where:
  D-Glucose = D-glucopyranose
Leads to: step 2

Step 2. Hydrolysis
Equation: H2O + Lactose => D-Galactose + D-Glucose
Location: cell
Enzyme or catalyst: GLB1
Where:
  D-Galactose = D-galactopyranose
Leads to: step 4

Step 3. Hydrolysis
Equation: H2O + Galactan => 2 D-Galactose
Location: cell
Enzyme or catalyst: GLB1
Leads to: step 4

Step 4. Phosphorylation reaction
Equation: ATP + D-Galactose => D-Galactose 1-phosphate + ADP
Location: cell
Enzyme or catalyst: GALK2 | GALK1
Where:
  D-Galactose 1-phosphate = alpha-D-galactose 1-phosphate

Members (sub-pathways included) (9): B4GALT1, B4GALT2, GALE, GALK1, GALK2, GALT, GLB1, LALBA, UGP2

These steps make up the pathway: Galactose metabolism ( Galactose metabolism )
INOH (Pathway Commons 12) IEV_0001418; GO: galactose metabolic process (GO:0006012)

Contains the pathways:
- UDP-D-glucose + D-Galactose 1-phosphate = D-Glucose 1-phosphate + UDP-D-galactose ( Galactose metabolism ) (followed by: )
- UDP-D-glucose = UDP-D-galactose ( Galactose metabolism ) (followed by: )
- UTP + D-Glucose 1-phosphate = Pyrophosphate + UDP-D-glucose ( Galactose metabolism )